MNXR112627: 6-methylpretetramide,NADPH:oxygen oxidoreductase (4,12a-hydroxylating)

Reaction: 2 H(+) (MNXM1) + 6-methylpretetramide (MNXM38883) + 2 O2 (MNXM735438) + 2 NADPH (MNXM738702) = 2 NADP(+) (MNXM5) + 4-dedimethylamino-4-oxo-anhydrotetracycline (MNXM735056) + 2 H2O (WATER)
Mass and charge balanced.
EC numbers: 1.14.-.-; 1.14.13.232 (6-methylpretetramide 4-monooxygenase); 1.14.13.233 (4-hydroxy-6-methylpretetramide 12a-monooxygenase)

The same reaction in each source database:
- KEGG R09190 (6-methylpretetramide,NADPH:oxygen oxidoreductase (4,12a-hydroxylating)): 6-Methylpretetramide + 2 NADPH + 2 H+ + 2 Oxygen <=> 4-Keto-anhydrotetracycline + 2 NADP+ + 2 H2O
- ModelSEED rxn16052 (R09190): 2 NADPH + 2 O2 + H+ + 6-Methylpretetramide = 2 H2O + 2 NADP + 4-Dedimethylamino-4-oxo-anhydrotetracycline
